trehalose dimycolate (alpha mycolate+ketomycolate) (cpd16042) in ModelSEED biochemistry

formula C176H338O16, charge 0, mass 2706.0

Synonyms: trehalose dimycolate (alpha mycolate + ketomycolate); trehalose-dimycolate--alpha-mycolate--ketomycolate-tdm3

BiGG tdm3

Formed in:
- H+ + TRHL + keto mycolate (1 cyclopropanated rings) + mycolate (2 cyclopropanated rings) <=> 2 H2O + trehalose dimycolate (alpha mycolate+ketomycolate) (rxn10697)
- M_trehalose_mycolate___2_cyclopropanated_rings + M_trehalose_keto_mycolate__1_cyclopropanated_rings <=> TRHL + trehalose dimycolate (alpha mycolate+ketomycolate) (rxn11376)
Consumed in:
- TRHL + trehalose dimycolate (alpha mycolate+methoxymycolate) + trehalose dimycolate (alpha mycolate+ketomycolate) <=> 2 H2O + tetramycolyl hexaarabinoside (tdm3+tdm4+tre) (Mtb) (rxn10673)
- TRHL + trehalose dimycolate (alpha mycolate+methoxymycolate) + trehalose dimycolate (alpha mycolate+ketomycolate) <=> 2 H2O + 2 H+ + tetramycolyl hexaarabinoside (tdm2+tdm3+tre) (Mtb) (rxn10685)
- TRHL + trehalose dimycolate (alpha mycolate+methoxymycolate) + trehalose dimycolate (alpha mycolate+ketomycolate) <=> 2 H2O + tetramycolyl hexaarabinoside (tdm1+tdm3+tre) (Mtb) (rxn10726)